Thyroid peroxidase

Organism: Homo sapiens
Cofactors: Calcium, FAD, Heme

Reactions catalysed
Iodide + Thyroglobulin with L-Tyrosine + Hydrogen peroxide => [thyroglobulin]-3-iodo-L-tyrosine + 2 Water
[thyroglobulin]-3-iodo-L-tyrosine + Iodide + Hydrogen peroxide => [thyroglobulin]-3,5-diiodo-L-tyrosine + 2 Water
2 [thyroglobulin]-3,5-diiodo-L-tyrosine + Hydrogen peroxide => [thyroglobulin]-3,5,3'-triiodo-L-thyronine + [thyroglobulin]-aminoacrylate + 2 Water
[thyroglobulin]-3,5,3'-triiodo-L-thyronine + Iodide + Hydrogen peroxide => [thyroglobulin]-thyroxine + 2 Water
Thyroglobulin with L-Tyrosine + Iodide + Hydrogen peroxide => [thyroglobulin]-3-iodo-L-tyrosine + Water

Subunits
Thyroid peroxidase (TPO, UniProt P07202), 2 copies, EC 1.11.1.8. Iodination and coupling of the hormonogenic tyrosines in thyroglobulin to yield the thyroid hormones T(3) and T(4).
Cytochrome b-245 heavy chain (CYBB, UniProt P04839), EC 1.-.-.-. Critical component of the membrane-bound oxidase of phagocytes that generates superoxide. It is the terminal component of a respiratory chain that transfers single electrons from cytoplasmic NADPH across the plasma membrane to molecular oxygen on the exterior. Also functions as a voltage-gated proton channel that mediates the H(+) currents of resting phagocytes. It participates in the regulation of cellular pH and is blocked by zinc
NADPH oxidase 3 (NOX3, UniProt Q9HBY0), EC 1.6.3.-. NADPH oxidase which constitutively produces superoxide upon formation of a complex with CYBA/p22phox. Plays a role in the biogenesis of otoconia/otolith, which are crystalline structures of the inner ear involved in the perception of gravity
Cytochrome b-245 light chain (CYBA, UniProt P13498). Critical component of the membrane-bound oxidase of phagocytes that generates superoxide. Associates with NOX3 to form a functional NADPH oxidase constitutively generating superoxide
Dual oxidase 1 (DUOX1, UniProt Q9NRD9), EC 1.11.1.-; 1.6.3.1. Generates hydrogen peroxide which is required for the activity of thyroid peroxidase/TPO and lactoperoxidase/LPO. Plays a role in thyroid hormones synthesis and lactoperoxidase-mediated antimicrobial defense at the surface of mucosa. May have its own peroxidase activity through its N-terminal peroxidase-like domain.
Dual oxidase 2 (DUOX2, UniProt Q9NRD8), EC 1.11.1.-; 1.6.3.1. Generates hydrogen peroxide which is required for the activity of thyroid peroxidase/TPO and lactoperoxidase/LPO. Plays a role in thyroid hormones synthesis and lactoperoxidase-mediated antimicrobial defense at the surface of mucosa. May have its own peroxidase activity through its N-terminal peroxidase-like domain.
NADPH oxidase 4 (NOX4, UniProt Q9NPH5), EC 1.6.3.-. Constitutive NADPH oxidase which generates superoxide intracellularly upon formation of a complex with CYBA/p22phox. Regulates signaling cascades probably through phosphatases inhibition. May function as an oxygen sensor regulating the KCNK3/TASK-1 potassium channel and HIF1A activity. May regulate insulin signaling cascade. May play a role in apoptosis, bone resorption and lipolysaccharide-mediated activation of NFKB. May produce superoxide in the nucleus and play a role in regulating gene expression upon cell stimulation. Isoform 3 is not functional. Isoform 4 displays an increased activity. Isoform 5 and isoform 6 display reduced activity